Malondialdehyde
Cricetulus griseus, Comparative Toxicogenomics Database, MeSH D008315

Effects on cell and tissue processes:
- [7-ketocholesterol affects lipid catabolic process] which results in increased abundance of Malondialdehyde, in CHO Cells (PMID 33017620)
- Butylated Hydroxytoluene inhibits the reaction [[7-ketocholesterol affects lipid catabolic process] which results in increased abundance of Malondialdehyde], in CHO Cells (PMID 33017620)
